Cell type: Sieve element, shoot apex
Species: Arabidopsis thaliana
Database: GreenCells
Tissue: shoot apex

Markers from single-cell data (lncRNA) (6):
- ATHA_LNC000309
- ATHA_LNC000064
- ATHA_LNC000571
- STRG.8749
- AT4G01593 (ncRNA)
- STRG.17604
